Pathway: N-acetylmuramate degradation
Organism: Oceanobacillus iheyensis (strain DSM 14371 / CIP 107618 / JCM 11309 / KCTC 3954 / HTE831)

Class: Amino-sugar metabolism

Member: N-acetylmuramic acid 6-phosphate etherase, gene murQ (OB0614), UniProt Q8ESL3, EC 4.2.1.126
  N-acetyl-D-muramate 6-phosphate + H2O = N-acetyl-D-glucosamine 6-phosphate + (R)-lactate [RHEA:26410]
  Evidence for the pathway: by sequence model
